MNXR158035: 3-hydroxacyl-CoA dehydrogenase (12:1 3-hydroxy-(6Z))

Reaction: 3-hydroxy-(6Z)-dodecenoyl-CoA + NAD(+) = 3-oxo-(6Z)-dodecenoyl-CoA + NADH
Not balanced or not checked.
Compounds:
- 3-hydroxy-(6Z)-dodecenoyl-CoA (MNXM1091765; biggM:3hd6coa)
- NAD(+) (MNXM8; chebi:57540), C21H26N7O14P2, charge -1, SMILES NC(=O)C1=CC=C[N+]([C@@H]2O[C@H](COP(=O)([O-])OP(=O)([O-])OC[C@H]3O[C@@H](N4C=NC5=C4N=CN=C5N)[C@H](O)[C@@H]3O)[C@@H](O)[C@H]2O)=C1
- 3-oxo-(6Z)-dodecenoyl-CoA (MNXM1091862; biggM:3od6coa)
- NADH (MNXM10; chebi:57945), C21H27N7O14P2, charge -2, SMILES NC(=O)C1=CN([C@@H]2O[C@H](COP(=O)([O-])OP(=O)([O-])OC[C@H]3O[C@@H](N4C=NC5=C4N=CN=C5N)[C@H](O)[C@@H]3O)[C@@H](O)[C@H]2O)C=CC1

The same reaction in each source database:
- BiGG HADH121_3H6Z_m (3-hydroxacyl-CoA dehydrogenase (12:1 3-hydroxy-(6Z))): H+ + Nicotinamide adenine dinucleotide - reduced + 3-oxo-(6Z)-dodecenoyl-CoA = Nicotinamide adenine dinucleotide + 3-hydroxy-(6Z)-dodecenoyl-CoA
- BiGG HADH121_3H6Z_x (3-hydroxacyl-CoA dehydrogenase (12:1 3-hydroxy-(6Z))): H+ + Nicotinamide adenine dinucleotide - reduced + 3-oxo-(6Z)-dodecenoyl-CoA = Nicotinamide adenine dinucleotide + 3-hydroxy-(6Z)-dodecenoyl-CoA
